Text mining of the figure suggests these Homo sapiens genes: TRIM69, TICAM1, IRAK1, IKBKG, IRF6, CHUK, NFKB1, TLR4, IL18, TNF, IL6, IL12A, IL12B, ACE2, CCL2, CXCL8

Caption: The mechanisms underlying the increased risk of complications and mortality in obese patients with COVID-19 based on the association of low-grade inflammation, adipose tissue dysfunction and endothelial dysfunction: In obese patients with COVID-19 or SARS-CoV-2, as well as, the bacterial endotoxins (LPS) of the intestinal bacterial translocation promote the activation of TLR4 in favor of the MyD88-dependent pro-inflammatory pathway. The activation of NF-κB is linked to the production of TNF-α, IL-1β, IL-6, IL-12 and other cytokines, contributing to the activation of NLRP3 inflammasomes and increased expression of ECA2. In the adipose tissue of patients with COVID-19, there is an increase in the expression of ECA2, promoting greater entry of SARS-CoV-2, making this tissue a viral reservoir. Metabolic inflammation in obese patients is characterized by dysfunctional adipose tissue, with mitochondrial dysfunction and decreased fatty acid oxidation, causing an amount of inflammatory cells showing an increase in the influx of M1 macrophages and chemotactic signaling, via MCP-1 and release of IL-8 by adipocytes, associated with an increase in reactive oxygen species. Associated with this process of immune activation, obese patients with COVID-19 have systemic microvascular dysfunction and a predisposition to thrombus formation that is exacerbated by higher levels of circulating inflammatory cytokines, such as TNF-α, IL-1β and IL-6, worsening the outcomes in COVID-19.
Paper: Obesity-Related Inflammation and Endothelial Dysfunction in COVID-19: Impact on Disease Severity. Andrea De Lorenzo, et al. J Inflamm Res. 2021;14:2267-2276. PMC8166352, F1
Pathway figure: Obesity-Related Inflammation and Endothelial Dysfunction in COVID-19: Impact on Disease Severity
